Relations of Homo sapiens FZD4-DT in Comparative Toxicogenomics Database, through Pathway Commons

FZD4-DT is affected by gold molecular entity [PMID 34973136].